Demecycline (USAN/INN)
KEGG drug D03681

Properties
  Formula: C21H22N2O8
  Exact mass: 430.1376
  Mol weight: 430.41

Efficacy
  Antibacterial

Class
  Antibacterial
  DG01197  Tetracycline antibiotic

Classification
  Drug groups > Antibacterial > DG01197  Tetracycline antibiotic
  Antimicrobials > Antibacterials > Protein biosynthesis inhibitor > Tetracycline

Cross-references
  CAS: 987-02-0
  PubChem: 17397777
  ChEBI: 207838
  LigandBox: D03681
  NIKKAJI: J7.210I
